(3S)-2,3-epoxy-2,3-dihydrosqualene mutase (cyclizing, marneral-forming)
KEGG reaction R09913

[Equation]
(S)-2,3-Epoxysqualene <=> Marneral

[Compounds]
  (S)-2,3-Epoxysqualene (C01054, C30H50O)
  Marneral (C20192, C30H50O)

[Substrate-product pairs]
  (S)-2,3-Epoxysqualene / Marneral (RC02718)

[Pathways]
  Sesquiterpenoid and triterpenoid biosynthesis (map00909)
  Biosynthesis of secondary metabolites (map01110)

[Enzymes]
  marneral synthase (EC 5.4.99.53)

[Orthologs]
  marneral synthase (MRN1, K16207): Arabidopsis MRN1

[Cross-references]
  RHEA: 31878
